Organism: Homo sapiens

Regulation collected from pathway and interaction resources:
PPARA (Peroxisome proliferator-activated receptor alpha) induces transcription of [this gene product] [ExTRI, NTNU.Curated; PMID 16504037, 24071514]
PPARG (Peroxisome proliferator-activated receptor gamma) induces transcription of [this gene product] [ExTRI, GEREDB, NTNU.Curated; PMID 16504037, 24071514]
E2F4 (Transcription factor E2F4) regulates transcription of [this gene product] [HTRIdb; PMID 17531812]
MEF2C (Myocyte-specific enhancer factor 2C) induces transcription of [this gene product] [ExTRI, Pavlidis2021; PMID 16504037]
RXRA (Retinoic acid receptor RXR-alpha) induces transcription of [this gene product] [ExTRI, NTNU.Curated; PMID 24071514]

Intercellular roles and location: intracellular

Target: BCO1
Identifier: Q9HAY6
Protein name: Beta,beta-carotene 15,15'-dioxygenase